CENPO (centromere protein O)
Signalling relations curated in SPIKE. Organism: Homo sapiens.

Interacts with: CEP170P1 (Y2H) [PMID 16189514, 17145710]; NECAB2 (Y2H) [PMID 16189514]